Candidate Homo sapiens genes, from OCR of the figure and alias matching: CDK4, CDK1, CDK2, TLR4, CXCL9, MYD88

Caption: Illustration of the anti-tumor mechanisms of PDVLNs in cancer therapy. (A) Regulated cell death: PDVLNs induce cytotoxic effects by mediating regulated cell death (e.g., apoptosis by the activation of the caspase pathway); (B) Cell cycle arrest: PDVLNs inhibit tumor proliferation by inducing G1/G0, G1/S, or G2/M phase arrest; (C) Gut microbiota balance: PDVLNs regulate the proportion of gut microbiota or mediate related metabolites (e.g., DHA, EPA, and PLC); (D) Tumor immune microenvironment: PDVLNs alter macrophage polarization state or alleviate T-cell exhaustion to change cold tumor into hot tumor. DHA, docosahexaenoic acid; EPA, eicosapentaenoic acid; PLC, bacterial phospholipase C. Red arrows indicate upregulation or downregulation, while black arrows serve as indicators
Paper: Plant-Derived Vesicle-like Nanoparticles for Cancer Therapy: From Drug Delivery to Combined Immunotherapy. Jinying Zhang, et al. Antioxidants (Basel). 2026 Mar;15(3). PMC13024583, F3
Pathway figure: Illustration of the anti-tumor mechanisms of PDVLNs in cancer therapy
